Organism: Homo sapiens

Regulation collected from pathway and interaction resources:
- Binding partners, no direction known: TRIM63 [Lit-BM-17, SPIKE; PMID 18157088]

Intercellular roles and location: intracellular

Target: MRPL41
Identifier: Q8IXM3
Protein name: Large ribosomal subunit protein mL41